PFKP (phosphofructokinase, platelet)
Signalling relations curated in SPIKE. Organism: Homo sapiens.

Interacts with: GABARAPL2 (Y2H) [PMID 17145710, 17353931]; WIPI2 (IP) [PMID 20562859]; PRKAB1 (Y2H) [PMID 17145710, 17353931]; GSTK1 (Y2H) [PMID 17145710, 17353931]; HLA-B (Y2H) [PMID 17145710, 17353931]; YWHAZ [PMID 15161933]; ARF6 (Y2H) [PMID 17145710]; MCC (Y2H) [PMID 17145710, 17353931]; BCAR3 (Y2H) [PMID 17145710, 17353931]; TRAF6 (Y2H) [PMID 17145710, 17353931]; TNFRSF1B (Y2H) [PMID 14743216, 17145710]